Regulon: Irr regulon
Species: Rhodospirillum centenum SW
Database: RegPrecise 3
Biological process: Iron homeostasis
Effector: Heme
Regulator family: FUR
Regulator locus tag: RC1_2944
Regulog: Irr - Rhodospirillales
Regulator type: Transcription factor
Regulation mode: repressor
Size: 4 genes in 4 operons
Method: comparative genomics reconstruction; positions are relative to the first gene's start codon

Regulated operons:
Operon irr
  Site: GGCCTTGAATTGTTCCAAATA at -104 (score 4.7)
  irr (RC1_2944): Iron-responsive regulator Irr
Operon bfr
  Site: GTTTTAAACTCGTTCCAGACT at -48 (score 4.4)
  bfr (RC1_3428): Bacterioferritin (cytochrome b1)
Operon dps1
  Site: AACTTGGAAGAATTCTAAACT at -63 (score 5.7)
  dps1 (RC1_1876): Non-specific DNA-binding protein Dps / Iron-binding ferritin-like antioxidant protein / Ferroxidase (EC 1.16.3.1)
Operon ccpA
  Site: TCTTTAGATTTATTCAAGATC at -77 (score 4.6)
  ccpA (RC1_3828): Cytochrome c551 peroxidase (EC 1.11.1.5)
